Networks constructed by Ingenuity Pathway Analysis from enriched genes in the African ancestry cohort
Genome-Wide Association Study and Rare Variant Association Studies of Strabismus in the All of Us Research Program. Kyoung A Viola Lee, et al. Ophthalmol Sci. 2025;5(6). PMC12362109, F5

Networks constructed by Ingenuity Pathway Analysis from enriched genes in the African ancestry cohort. A, AFR strabismus network 1. B, AFR strabismus network 2. AFR = African American

Possible Homo sapiens genes, matched automatically to the figure's text: TNFAIP2, IFNG, ODAD2, IFNA4, GRIN3B, GNAS-AS1, SASH1, CSN2, NCR3LG1, ADORA2B, P2RY2, SLCO3A1, PTPRF, TBK1, MARK2, KNCN, CTNNB1, CREBBP, NFATC2, CDK9, SAMSN1, CCR6, ENTPD2, ACP2, ACKR2, PIGG, RIGI, MROH7, STING1, PLEKHA4, DOCK8, GPR35, TRAF2, ATP6V0A1, PIGF, HTT, CUL7, NTAQ1, MBD1, CIZ1, KLRG2
